Pathway figure: Human arginase 1, a Jack of all trades?
Paper: Human arginase 1, a Jack of all trades?. J. Anakha, et al. 3 Biotech. 2022 Oct;12(10):264. PMC9450830, F4
Automatic matches of the figure's words to Homo sapiens gene names (unchecked): ASS1, IGF1, PDK1

Caption: p53-ASS1 pathway. Insulin-like growth factor-1 (IGF-1) induced phosphoinositide 3-kinase (PI3K) coverts phosphatidylinositol 4,5-bisphosphate (PIP2) to phosphatidylinositol 3,4,5-triphosphate (PIP3). PIP3 is a lipid-derived second messenger that initiates PI3K signal relay by recruiting phosphatidylinositide-dependent protein kinase 1 (PDK1) and Akt (protein kinase B). Akt is a key regulator of several downstream signalling pathways involved in cell survival, proliferation, metabolism and so on. In response to genotoxic stress, p53 directly transactivates argininosuccinate synthetase 1 (ASS1), which act as an intrinsic repressor of Akt (Miyamoto et al. )
